# Ziritaxestat (USAN/INN)
KEGG drug D11844

[Properties]
- Formula: C30H33FN8O2S
- Exact mass: 588.2431
- Mol weight: 588.70

[Efficacy]
- Antineoplastic, Fibrotic diseases treatment, Autotaxin inhibitor

[Targets]
- ENPP2 (ATX)

[Pathways of the targets]
- Ether lipid metabolism (hsa00565)

[Classification]
- Target-based classification of drugs > Enzymes > Hydrolases (EC3) > Phosphodiesterases > ENPP2 (ATX)

[Comment]
- Treatment of fibrotic diseases such as idiopathic pulmonary fibrosis and systemic sclerosis

[Cross-references]
- CAS: 1628260-79-6
- PubChem: 433774519
- PDB-CCD: 7NB[PDBj]
